Curated chemical-gene interactions, Comparative Toxicogenomics Database
Organism: Mus musculus

The compound results in increased expression of protein:
- Gpx1, Gstp1 (PMID 24641316)

The compound results in increased activity of protein:
- Gsr (PMID 21327617)

Compound: isoline (MeSH C489556)
